L-rhamnose metabolism in Acidiphilium cryptum (strain JF-5)

Class: Carbohydrate metabolism

Member: L-rhamnose mutarotase, gene rhaM (Acry_2981), UniProt A5G2T9, EC 5.1.3.32
  alpha-L-rhamnose = beta-L-rhamnose [RHEA:25584]
  Location: Cytoplasm
  Function: Involved in the anomeric conversion of L-rhamnose.
  Evidence for the pathway: by sequence model
